inositol-phosphate phosphatase / L-galactose 1-phosphate phosphatase / histidinol-phosphatase
KEGG ortholog K18649
Symbol: IMPL2
EC: 3.1.3.25, 3.1.3.93, 3.1.3.15

[Reactions catalysed]
  Inositol 1-phosphate + H2O <=> myo-Inositol + Orthophosphate (R01185)
  myo-Inositol 4-phosphate + H2O <=> myo-Inositol + Orthophosphate (R01186)
  1D-myo-Inositol 3-phosphate + H2O <=> myo-Inositol + Orthophosphate (R01187)
  L-Histidinol phosphate + H2O <=> L-Histidinol + Orthophosphate (R03013)
  beta-L-Galactose 1-phosphate + H2O <=> L-Galactose + Orthophosphate (R07674)

[Pathways]
  Ascorbate and aldarate metabolism (map00053)
  Histidine metabolism (map00340)
  Inositol phosphate metabolism (map00562)
  Metabolic pathways (map01100)
  Biosynthesis of secondary metabolites (map01110)
  Biosynthesis of amino acids (map01230)
  Phosphatidylinositol signaling system (map04070)

[Modules]
  Histidine biosynthesis, PRPP => histidine (M00026)

[Functional classification]
  Enzymes > 3. Hydrolases > 3.1  Acting on ester bonds > 3.1.3  Phosphoric-monoester hydrolases > 3.1.3.15  histidinol-phosphatase
  Enzymes > 3. Hydrolases > 3.1  Acting on ester bonds > 3.1.3  Phosphoric-monoester hydrolases > 3.1.3.25  inositol-phosphate phosphatase
  Enzymes > 3. Hydrolases > 3.1  Acting on ester bonds > 3.1.3  Phosphoric-monoester hydrolases > 3.1.3.93  L-galactose 1-phosphate phosphatase

[Genes in model organisms]
  Arabidopsis thaliana (thale cress): IMPL2
  Oryza sativa japonica (Japanese rice): 4342620

[Cross-references]
  GO: 0008934 0010347 0004401

[References]
  Torabinejad J et al. VTC4 is a bifunctional enzyme that affects myoinositol and ascorbate biosynthesis in plants. Plant Physiol 150:951-61 (2009) doi:10.1104/pp.108.135129
  Petersen LN et al. The missing link in plant histidine biosynthesis: Arabidopsis myoinositol monophosphatase-like2 encodes a functional histidinol-phosphate phosphatase. Plant Physiol 152:1186-96 (2010) doi:10.1104/pp.109.150805
